EC 2.8.2.1, aryl sulfotransferase (SABIO-RK enzyme)
Other names: PST; 3'-phosphoadenylyl-sulfate:phenol sulfotransferase; phenol sulfotransferase; sulfokinase; 1-naphthol phenol sulfotransferase; 2-naphtholsulfotransferase; 4-nitrocatechol sulfokinase; arylsulfotransferase; dopamine sulfotransferase; p-nitrophenol sulfotransferase; phenol sulfokinase; ritodrine sulfotransferase
Class: Transferases > Transferring sulfur-containing groups > Sulfotransferases

Reactions measured:
- 3'-Phosphoadenylyl sulfate + Phenol <-> Adenosine 3',5'-bisphosphate + Aryl sulfate
- 3'-Phosphoadenylyl sulfate + Dopamine <-> Adenosine 3',5'-bisphosphate + Dopamine sulfate
- 3'-Phosphoadenylyl sulfate + p-Nitrophenol <-> Adenosine 3',5'-bisphosphate + 4-Nitrophenyl sulfate
- 3'-Phosphoadenylyl sulfate + D-Tyrosine <-> Adenosine 3',5'-bisphosphate + D-Tyrosyl sulfate
- 3'-Phosphoadenylyl sulfate + 4-Ethylphenol <-> Adenosine 3',5'-bisphosphate + 4-Ethylphenyl sulfate
- 3'-Phosphoadenylyl sulfate + 4-Hydroxyaniline <-> Adenosine 3',5'-bisphosphate + p-Aminophenyl sulfate
- 3'-Phosphoadenylyl sulfate + 4-Cresol <-> Adenosine 3',5'-bisphosphate + p-Cresyl sulfate
- 3'-Phosphoadenylyl sulfate + Tyramine <-> Adenosine 3',5'-bisphosphate + Tyramine sulfate
- 3'-Phosphoadenylyl sulfate + 3-Nitrophenol <-> Adenosine 3',5'-bisphosphate + m-Nitrophenyl sulfate
- 3'-Phosphoadenylyl sulfate + 4-Nitrocatechol <-> Adenosine 3',5'-bisphosphate + 4-Nitrocatechol sulfate
- 3'-Phosphoadenylyl sulfate + beta-Naphthol <-> Adenosine 3',5'-bisphosphate + 2-Naphthyl sulfate
- 3'-Phosphoadenylyl sulfate + Guaiacol <-> Adenosine 3',5'-bisphosphate + Guaiacol sulfate
- 3'-Phosphoadenylyl sulfate + N-Hydroxy-2-acetamidofluorene <-> Adenosine 3',5'-bisphosphate + 2-Acetamidofluorene N-sulfate